Pathway: fatty acid biosynthesis
Organism: Roseiflexus castenholzii (strain DSM 13941 / HLO8)

Class: Lipid metabolism

Member: Acyl carrier protein, gene acpP (Rcas_3256), UniProt A7NP13
  Location: Cytoplasm
  Function: Carrier of the growing fatty acid chain in fatty acid biosynthesis.
  Evidence for the pathway: by sequence model
Member: Beta-ketoacyl-[acyl-carrier-protein] synthase III, gene fabH (Rcas_1803), UniProt A7NK75, EC 2.3.1.180
  malonyl-[ACP] + acetyl-CoA + H(+) = 3-oxobutanoyl-[ACP] + CO2 + CoA [RHEA:12080]
  Location: Cytoplasm
  Evidence for the pathway: by sequence model
